Drug: Omadacycline tosylate (USAN)
KEGG drug D09940
Also called: Nuzyra (TN)

## Properties
- Formula: C29H40N4O7. C7H8O3S
- Exact mass: 728.3091
- Mol weight: 728.85

## Efficacy
- Antibiotic, Protein biosynthesis inhibitor

## Targets
- 30S ribosomal subunit

## Pathways of the targets
- Ribosome (ko03010)

## Interactions
- Drug interaction

## Class
- Antibacterial
- DG01197  Tetracycline antibiotic

## Classification
- Anatomical Therapeutic Chemical (ATC) classification > J ANTIINFECTIVES FOR SYSTEMIC USE > J01 ANTIBACTERIALS FOR SYSTEMIC USE > J01A TETRACYCLINES > J01AA Tetracyclines > J01AA15 Omadacycline
- USP drug classification > Antibacterials > Tetracyclines > Omadacycline
- Drug groups > Antibacterial > DG01197  Tetracycline antibiotic > DG01198  Omadacycline
- Drug classes > Antibacterial > DG01197  Tetracycline antibiotic
- Antimicrobials > Antibacterials > Protein biosynthesis inhibitor > Tetracycline
- New drug approvals in the USA [br08319.html] > New molecular entities and new therapeutic biological products
- New drug approvals in the USA, Europe and Japan [br08328.html] > Approval dates by FDA, EMA and PMDA

## Comment
- ATC code: J01AA15
- Chemical structure group: DG01198
- Product (DG01198): D09940<US>

## Cross-references
- CAS: 1075240-43-5
- PubChem: 135626672
- LigandBox: D09940
